Pentose-phosphate shunt 2 (Mouse)
GO-CAM causal activity model. Organism: Mus musculus.
Sourced from: gomodel:R-HSA-71336

Activities in causal order:
1. ribokinase activity, enabled by Rbks [mutant phenotype: PMID 27194947]
   input: D-ribofuranose [PMID 27194947]
   occurs in: cytosol [PMID 22558177]
   part of: pentose-phosphate shunt [PMID 13405914]
   provides input for step 2 (Tkt transketolase activity)

2. transketolase activity, enabled by Tkt [direct assay: PMID 5360673]
   occurs in: cytosol [PMID 5360673]
   part of: pentose-phosphate shunt [PMID 13405914]
   provides input for step 3 (Taldo1 transaldolase activity)

3. transaldolase activity, enabled by Taldo1 [direct assay: PMID 5360673]
   occurs in: cytosol [PMID 5360673]
   part of: pentose-phosphate shunt [PMID 13405914]
   provides input for step 4 (Tkt transketolase activity)

4. transketolase activity, enabled by Tkt [direct assay: PMID 5360673]
   occurs in: cytosol [PMID 5360673]
   output: beta-D-fructofuranose 6-phosphate(2-) [PMID 5360673]; D-glyceraldehyde 3-phosphate(2-) [PMID 5360673]
   part of: pentose-phosphate shunt [PMID 13405914]

Gene products: Rbks, Taldo1, Tkt